PDCD1 (programmed cell death 1)
Signalling relations curated in SPIKE. Organism: Homo sapiens.

- Upstream: PAX5 inhibits (-) PDCD1 by transcription regulation [Rosmarin 2005, PMID 15676205]